Compound: Indanone
KEGG compound C01504
Also called: Hydrindone; 1-Indanone; 1H-Inden-1-one, 2,3-dihydro-

Properties:
  Formula: C9H8O
  Exact mass: 132.0575
  Mol weight: 132.16

Reactions:
  Indan-1-ol + NAD+ <=> Indanone + NADH + H+ (R03582, EC 1.1.1.112)
  Indan-1-ol + NADP+ <=> Indanone + NADPH + H+ (R03583, EC 1.1.1.112)
  2 Indanone + Oxygen + 2 NADH + 2 H+ <=> 2 Dihydrocoumarin + 2 NAD+ (R05430, EC 1.14.12.-)
  2 Indanone + Oxygen + 2 NADH + 2 H+ <=> 2 3-Hydroxy-1-indanone + 2 NAD+ (R05431, EC 1.14.12.-)
  2 Indanone + Oxygen + 2 NADPH + 2 H+ <=> 2 Dihydrocoumarin + 2 NADP+ (R05432, EC 1.14.12.-)
  2 Indanone + Oxygen + 2 NADPH + 2 H+ <=> 2 3-Hydroxy-1-indanone + 2 NADP+ (R05433, EC 1.14.12.-)
  2 Indanone + 2 CO2 <=> 2 2-Formyl-1-indanone + Oxygen (R05540)

Pathways:
  Polycyclic aromatic hydrocarbon degradation (map00624)
  Microbial metabolism in diverse environments (map01120)

Cross-references:
  CAS: 83-33-0
  PubChem: 4672
  ChEBI: 17404
  PDB-CCD: 1ON[PDBj]
  J-GLOBAL: J4.629I
